Micall2: innate immunity interactions
Curated in InnateDB. Organism: Mus musculus.

Tal1 interacts with Micall2 (physical association; Micall2 dna). chromatin immunoprecipitation assay, hematopoietic progenitor cell, hematopoietic cell line, PMID 19346495